NFKB1: pathway-derived functional interactions
Reactome functional interaction network. Organism: Homo sapiens.

- NFKB1 acts on [activation, expression control, inhibition] CD40, CD40LG.
- NFKB1 acts on [activation, expression control] BCL2A1, POU2F2.
- NFKB1 acts on [activation] CASP1, CASP8.
- NFKB1 acts on [catalysis, same complex, shared input] RPS27A, UBA52, UBB, UBC.
- NFKB1 acts on [expression control, same complex, shared input] MAP3K8, RELB.
- NFKB1 acts on [expression control, same complex] REL.
- NFKB1 acts on [expression control, same reaction] CREB1.
- NFKB1 acts on [expression control, shared input] PLAU.
- NFKB1 acts on [expression control] A2M, ABCB1, ACP5, ACTR3, ADA2, ADORA1, AFAP1L2, AGR2, AIM2, AKR1B1, ALOX15B, APBB1IP, APOC3, AR, AREG, ARHGAP27, ARHGAP32, ASCL1, AURKB, B2M, BCL2, BCL2L1, BIRC2, BIRC3, BLK, BMF, BRCA2, BRD2, CALCR, CALML5, CBFA2T3, CCL11, CCL2, CCL3, CCL4, CCL5, CCND1, CCR10, CCR7, CD19, CD44, CD69, CD70, CD74, CD79A, CD80, CD83, CD86, CEACAM5, CEACAM6, CFLAR, CFTR, CHD6, CIITA, CLDN1, CNTN1, COL1A1, COPS2, CSF1, CSF2, CSF3, CSN2, CSNK2A1, CSNK2A2, CSRP1, CTSB, CXCL1, CXCL11, CXCL5, CXCL8, CYLD, CYP11A1, CYP19A1, DDX17, DEAF1, DEFB104A, DENND4A, DMRT2, DUSP22, EBI3, EDN1, EGR2, EHF, ELF3, ELK1, ENG, EPGN, EPX, ERCC1, ETS1, F3, F8, FANK1, FAS, FBP1, FCGR3A, FERMT1, FGFBP1, FN1, FOS, FUT8, GADD45A, GADD45B, GATA3, GCLC, GDNF, GFI1, GHRL, GNA15, GNLY, GPBP1, GPR132, GPR18, GPR183, GPR55, GPR65, GPR87, GRAP2, GRHL3, GSC, GSTP1, HAS3, HAVCR2, HIVEP1, HLA-DRB1, HLA-F, HMOX1, HNF1B, HSD11B2, HSH2D, HSP90B1, ICAM1, ID1, IER3, IFIH1, IFIT3, IFNB1, IFNG, IGFBP2, IKZF2, IKZF3, IL10, IL1R2, IL1RN, IL2, IL2RA, IL4, IL4I1, IL5, IL6.
- NFKB1 acts on [expression control] INPP1, IRF1, IRF2, IRF4, IRF5, ISL1, ITGAL, JUNB, JUP, KLF6, KLK3, KLKB1, KRT1, KRT16, KSR1, LAT, LGALS7, LILRB1, LPXN, LSP1, LTA, LTB, LY86, MAML2, MAP3K5, MARF1, MAT2A, MGLL, MIDEAS, MKNK2, MMP13, MMP3, MMP9, MS4A1, MSC, MSX1, MYC, NCOA3, NECTIN4, NEK6, NFKB2, NFKBID, NFKBIZ, NKG7, NLE1, NOD2, NOL3, NOS2, NPNT, NR4A2, OPTN, P2RY10, P2RY11, P2RY2, PARP14, PDCL, PDGFB, PERP, PFN1, PIGR, PIK3CD, PKM, PKP1, PLCG2, PMF1, PRMT1, PRNP, PTAFR, PTHLH, PTMA, PTPA, PTPN6, PTX3, RARA, RASSF2, RECQL5, REV3L, RFFL, RFTN1, RFX5, RHOH, RRM2B, RUNX3, SAA2, SART3, SCEL, SELE, SELPLG, SERPINB2, SH2B3, SHH, SIRT2, SKAP1, SLC11A1, SMARCE1, SMC4, SMG9, SOD1, SP140, SPIB, SPRR2A, SRCAP, STARD13, STAT1, SULF2, TACR1, TANK, TAPBP, TBX21, TFF3, TFPI2, THBD, TIFA, TIMP1, TLR10, TLR6, TLR7, TNC, TNFAIP3, TNFRSF13C, TNFRSF17, TNFSF10, TNIP1, TNNC1, TP53, TP53AIP1, TP63, TRAF3, TRAF4, TRIM37, TRIM69, UGT2B17, VCAM1, VEGFA, VIPR1, VWF, WNT7A, WT1, WWOX, YAP1, ZBTB25, ZBTB32, ZFP36L1.
- NFKB1 acts on and is acted on by [activation, expression control, same reaction] IL1B, TNF.
- NFKB1 acts on and is acted on by [activation, expression control] AKT1, APP, EPO, IL12B, IL12RB1, IL23R, MAPK14, TRAF1, TYK2.
- NFKB1 acts on and is acted on by [activation] IL18.
- NFKB1 acts on and is inhibited (-) by [activation, expression control, inhibition, same complex, shared input] NFKBIA, NFKBIB, NR3C1.
- NFKB1 acts on and is inhibited (-) by [activation, inhibition] EHMT1, EHMT2, VENTX.
- NFKB1 inhibits (-) and is acted on by [activation, inhibition, same complex, shared input] CEBPB.
- NFKB1 inhibits (-) and is acted on by [activation, inhibition] ADIRF, CEBPA, CEBPD, EBF1, KLF5, SREBF1, SREBF2, ZNF467, ZNF638.
- NFKB1 is acted on by [activation, catalysis, same complex, shared input] BTRC, TRAF6.
- NFKB1 is acted on by [activation, catalysis, same reaction] IKBKB.
- NFKB1 is acted on by [activation, catalysis] CHUK, IKBKG, SQSTM1.
- NFKB1 is acted on by [activation, same complex, shared input] TNIP2.
- NFKB1 is acted on by [activation, shared input] PIK3CA, PIK3R1.
- NFKB1 is acted on by [activation] AGER, ANGPT1, C4BPA, DHX9, EPOR, ERC1, GNA11, GNAQ, HMGB1, IL18R1, IL18RAP, IL1R1, IL1RAP, IL23A, ITGAM, ITGB2, JAK2, LCK, LPAR1, LPAR2, LPAR3, LYN, MAPK1, MAPK3, MTOR, MYD88, PRKCA, PRKCD, PRKCI, PTK2, RAN, RIPK1, S100A12, S100B, SAA1, SRC, STAT4, SYK, TEK, TNFRSF1A, TRADD, TRAF2, XPO1.
- NFKB1 is acted on by [catalysis, same complex, shared input] CUL1, FBXW11, NGFR, PRKACA, PRKACB, PRKACG, RBX1, SKP1.
- NFKB1 is acted on by [catalysis] ADRM1, IRAK1, NGF, PSMA1, PSMA2, PSMA3, PSMA4, PSMA5, PSMA6, PSMA7, PSMB1, PSMB2, PSMB3, PSMB4, PSMB5, PSMB6, PSMB7, PSMC1, PSMC2, PSMC3, PSMC4, PSMC5, PSMC6, PSMD1, PSMD11, PSMD12, PSMD13, PSMD14, PSMD2, PSMD3, PSMD6, PSMD7, PSMD8, RPS6KA5, SEM1, SETD6.
- NFKB1 is acted on by [expression control] SPI1.
- NFKB1 is functionally linked, without direction, to [activation, inhibition] PRKCZ.
- NFKB1 is functionally linked, without direction, to [same complex, shared input] ARRB2, BCL3, CREBBP, EP300, HDAC2, RELA, TERT, YWHAE.
- NFKB1 is functionally linked, without direction, to [same complex] NFKBIE.
- NFKB1 is functionally linked, without direction, to [same reaction, shared input] UBE2D1.
- NFKB1 is functionally linked, without direction, to [same reaction] ANAPC1, ANAPC10, ANAPC11, ANAPC15, ANAPC16, ANAPC2, ANAPC4, ANAPC5, ANAPC7, CDC16, CDC23, CDC26, CDC27, FZR1, NR2F2, STAT3, TGFB1, UBE2C, UBE2E1, UBE2S.
- NFKB1 is functionally linked, without direction, to [shared input] HDAC3, UBE2D2.
- NFKB1 is inhibited by (-) [inhibition] NKIRAS1, NKIRAS2, PAWR, TDP2.